Shigella IpaH9.8 to NOD-NFKB signaling pathway
KEGG network element N00941, Homo sapiens
Type: Pathogen

## Definition
(IpaH9.8+TNIP1) -| IKBKG

## Steps
1) (IpaH9.8+TNIP1) (ipaH9.8+TNIP1) inhibits IKBKG.

## Perturbants
* K13791 (IpaH9.8)  ipaH9.8; invasion plasmid antigen

## Genes
* TNIP1; TNFAIP3 interacting protein 1 (GeneID 10318)
* IKBKG; inhibitor of nuclear factor kappa B kinase regulatory subunit gamma (GeneID 8517)

## Network maps
* NLR signaling (nt06521)
* Shigella (nt06182)

## Pathways
* Shigellosis (hsa05131)

## Diseases
* Shigellosis (H00299)

## References
* Ashida H et al. A bacterial E3 ubiquitin ligase IpaH9.8 targets NEMO/IKKgamma to dampen the host NF-kappaB-mediated inflammatory response. Nat Cell Biol 12:66-73; sup pp 1-9 (2010) PMID:20010814
